Ligand: CCL20 (MIP-3alpha / Exodus-1)
Organism: Homo sapiens

Receptors in cell-cell communication lists:
- CCR6 (C-C chemokine receptor type 6): listed by Kirouac 2010